Regulated entity: USF1
Type: protein
Organism: Homo sapiens
Identifier: P22415
Protein name: Upstream stimulatory factor 1

Curated causal relations that act on it:
1. CEBPA (CCAAT/enhancer-binding protein alpha) up-regulates the activity of USF1 by binding.
  Evidence (PMID 7862113; Homo sapiens, HEP-3B2 cell): Our studies show that the human C/EBPa protein stimulates USF to bind to a USF consensus element within C/EBPa promoter and activates it by two- to threefold.The mechanism by which C/EBPa enhances USF binding and transactivation is currently under study.
2. GTF2I (General transcription factor II-I) up-regulates the activity of USF1 by binding.
  Evidence (PMID 21282467; Homo sapiens): TFII-I has been shown to interact with USF and to associate with either E-box elements or initiator sequences to activate gene transcription
3. GSK3B (Glycogen synthase kinase-3 beta) up-regulates the activity of USF1 by phosphorylation at Thr153 (EALLGQAtPPGTGQF), Ser186 (APRTHPYsPKSEAPR).
  Evidence (PMID 21873430; Homo sapiens): Both MITF and USF1 were activated by glycogen synthase kinase (GSK) 3, with GSK3 phosphorylation sites on USF1 identified as the previously described activating site threonine 153 as well as serine 186.
4. MAPK14 (Mitogen-activated protein kinase 14) up-regulates the activity of USF1 by phosphorylation at Thr153 (EALLGQAtPPGTGQF).
  Evidence (PMID 19389701; Homo sapiens): Following uv irradiation, usf-1 is phosphorylated by the p38 stress-activated kinase on threonine 153 and directly up-regulates expression of the pomc, mc1r, tyr, tyrp-1 and dct genes
5. PRKDC (DNA-dependent protein kinase catalytic subunit) up-regulates USF1 by phosphorylation.
  Evidence (PMID 19303849; Homo sapiens): Feeding induces the recruitment of dna-pk to usf-1 and its phosphorylation, which then allows recruitment of p/caf, resulting in usf-1 acetylation and fas promoter activation.